Pathway figure: Distinct Microtubule Organizing Center Mechanisms Combine to Generate Neuron Polarity and Arbor Complexity
Paper: Distinct Microtubule Organizing Center Mechanisms Combine to Generate Neuron Polarity and Arbor Complexity. Oliver R. Wilkes, et al. Front Cell Neurosci. 2020;14:594199. PMC7711044, F3
Candidate Drosophila melanogaster genes, from OCR of the figure and alias matching: tc, cnn, da

Caption: (A) In C. elegans PVD neurons, dendritic growth cone MTOCs give rise to two distinct populations of polymerizing microtubules: plus-ends-out microtubules that invade the tip, and minus-ends-out microtubules that create the specialist polarity organization of the dendrite. This MTOC consists of γ-TuRC organized around a population of RAB11-positive endosomes. When the MTOC is mislocalized to the soma, all microtubules in the dendrite are now plus-ends-out. (B) Sites of MTOC activity in late stage neurons, illustrated for the combined data from multiple studies in Drosophila da neurons. (i) A subset of Golgi outposts is associated with γ-Tub, and unidirectional microtubule generation is promoted from some. (ii) In the mature neuron, Golgi mediated microtubule generation is principally from stacks in the soma. These generate a population of polymerizing microtubules that exclusively invade the axon. Golgi may also act as local site of microtubule generation at the branchpoints of a nascent branch. (iii) γ-Tub is localized at Rab5-positive endosomes at dendrite branchpoints. γ-TuRC-TPs and components of the Wnt signaling pathway are required for microtubule generation activity at these positions.
